Reaction: Unknown (MNXM1104963) + NADPH (MNXM738702) = butane-1,2-diol (MNXM44970) + NADP(+) (MNXM5)
Not balanced or not checked.

The same reaction in each source database:
- SABIO-RK: NADP+ + 1,2-Butanediol = Unknown + H+ + NADPH

Names: alcohol dehydrogenase
EC numbers: 1.1.1.1 (alcohol dehydrogenase)
Source identifiers: SABIO-RK 11095
MetaNetX MNXR130248
